Reaction: ATP:polynucleotide adenylyltransferase
KEGG reaction R00435
Also called: ATP:RNA adenylyltransferase

[Equation]
ATP + RNA <=> Diphosphate + RNA

[Compounds]
- ATP (C00002, C10H16N5O13P3)
- Diphosphate (C00013, H4P2O7)
- RNA (C00046, C10H18O13P2R2(C5H8O6PR)n)

[Substrate-product pairs]
- ATP / RNA (RC02795)

[Enzymes]
- polynucleotide adenylyltransferase (EC 2.7.7.19)
- RNA-directed RNA polymerase (EC 2.7.7.48)
- DNA-directed RNA polymerase (EC 2.7.7.6)

[Comment]
- DNA-directed (ec 2.7.7.6)
- RNA-directed (ec 2.7.7.48)
- non-template (ec 2.7.7.19)

[Cross-references]
- RHEA: 11335
